Pathway figure: Schematic diagram depicting a pathway that connects polycystins and calcium signaling to HDAC5 and MEF2C-based transcription activation in the suppression of epithelial cyst formation
Paper: Polycystin-dependent fluid flow sensing targets histone deacetylase 5 to prevent the development of renal cysts. Sheng Xia, et al. Development. 2010 Apr 1;137(7):1075-1084. PMC2835323, F7

Caption: A schematic diagram depicting a pathway that connects polycystins and calcium signaling to HDAC5 and MEF2C-based transcription activation in the suppression of epithelial cyst formation. Fluid flow through lumens of renal tubules activates the polycystin 1 and 2 receptor-calcium channel complex. Downstream of the intracellular calcium rise, active PKC directly or indirectly causes phosphorylation of HDAC5 and its export from the nucleus, enabling activation of MEF2C-regulated transcripts, which probably encode proteins that maintain the normal differentiated state of renal epithelial cells. The observed increase of HDAC5 and MEF2C transcript levels in our microarray analysis might be explained by feedback loops, depicted with dotted lines.
